# compound 5 [PMID: 30894487]
Type: synthetic organic

Targets:
- Plasmodium falciparum lysyl-tRNA synthetase (pEC50 6.4; plasmodium falciparum nf54; [3H]-hypoxanthine incorporation; PMID 30894487)
- Plasmodium falciparum lysyl-tRNA synthetase [KRS1] (pEC50 6.6; plasmodium falciparum 3d7; SYBRgreen I; PMID 30894487)
- Plasmodium falciparum lysyl-tRNA synthetase (pEC50 6.3; plasmodium falciparum k1; [3H]-hypoxanthine incorporation; PMID 30894487)
- Plasmodium falciparum lysyl-tRNA synthetase (pEC50 5.0; plasmodium falciparum nf54; Saponin-lysis Sexual Stage Assay (SaLSSA); PMID 30894487)
- Plasmodium falciparum lysyl-tRNA synthetase (pEC50 6.0; plasmodium falciparum nf54; PMID 30894487)
- Plasmodium falciparum lysyl-tRNA synthetase (pEC50 6.0; plasmodium vivax; PMID 30894487)